Ligand: Slc17a6+Gls2
Organism: Mus musculus

Receptors in cell-cell communication lists:
Gria1 (Glutamate receptor 1): listed by CellChatDB v2; Glutamate signalling; non-protein signaling; PMID 24155668, 14612154
Gria2 (Glutamate receptor 2): listed by CellChatDB v2; Glutamate signalling; non-protein signaling; PMID 24155668, 14612154
Gria3 (Glutamate receptor 3): listed by CellChatDB v2; Glutamate signalling; non-protein signaling; PMID 24155668, 14612154
Gria4 (Glutamate receptor 4): listed by CellChatDB v2; Glutamate signalling; non-protein signaling; PMID 24155668, 14612154
Grik1 (Glutamate receptor ionotropic, kainate 1): listed by CellChatDB v2; Glutamate signalling; non-protein signaling; PMID 24155668, 14612154
Grik1+Grik4: listed by CellChatDB v2; Glutamate signalling; non-protein signaling; PMID 24155668, 31776169, 32594024
Grik1+Grik5: listed by CellChatDB v2; Glutamate signalling; non-protein signaling; PMID 24155668, 31776169, 32594024
Grik2 (Glutamate receptor ionotropic, kainate 2): listed by CellChatDB v2; Glutamate signalling; non-protein signaling; PMID 24155668, 14612154
Grik2+Grik4: listed by CellChatDB v2; Glutamate signalling; non-protein signaling; PMID 24155668, 31776169, 32594024
Grik2+Grik5: listed by CellChatDB v2; Glutamate signalling; non-protein signaling; PMID 24155668, 31776169, 32594024
Grik3 (Glutamate receptor ionotropic, kainate 3): listed by CellChatDB v2; Glutamate signalling; non-protein signaling; PMID 24155668, 14612154
Grik3+Grik4: listed by CellChatDB v2; Glutamate signalling; non-protein signaling; PMID 24155668, 31776169, 32594024
Grik3+Grik5: listed by CellChatDB v2; Glutamate signalling; non-protein signaling; PMID 24155668, 31776169, 32594024
Grin1+Grin2a: listed by CellChatDB v2; Glutamate signalling; non-protein signaling; PMID 24155668, 31776169, 32594024
Grin1+Grin2b: listed by CellChatDB v2; Glutamate signalling; non-protein signaling; PMID 24155668, 31776169, 32594024
Grin1+Grin2c: listed by CellChatDB v2; Glutamate signalling; non-protein signaling; PMID 24155668, 31776169, 32594024
Grin1+Grin2d: listed by CellChatDB v2; Glutamate signalling; non-protein signaling; PMID 24155668, 31776169, 32594024
Grm1 (Metabotropic glutamate receptor 1): listed by CellChatDB v2; Glutamate signalling; non-protein signaling; PMID 24155668, 14612154
Grm2 (Metabotropic glutamate receptor 2): listed by CellChatDB v2; Glutamate signalling; non-protein signaling; PMID 24155668, 14612154
Grm3 (Metabotropic glutamate receptor 3): listed by CellChatDB v2; Glutamate signalling; non-protein signaling; PMID 24155668, 14612154
Grm4 (Metabotropic glutamate receptor 4): listed by CellChatDB v2; Glutamate signalling; non-protein signaling; PMID 24155668, 14612154
Grm5 (Metabotropic glutamate receptor 5): listed by CellChatDB v2; Glutamate signalling; non-protein signaling; PMID 24155668, 14612154
Grm6 (Metabotropic glutamate receptor 6): listed by CellChatDB v2; Glutamate signalling; non-protein signaling; PMID 24155668, 14612154
Grm7 (Metabotropic glutamate receptor 7): listed by CellChatDB v2; Glutamate signalling; non-protein signaling; PMID 24155668, 14612154
Grm8 (Metabotropic glutamate receptor 8): listed by CellChatDB v2; Glutamate signalling; non-protein signaling; PMID 24155668, 14612154